Caption: The phytic acid biosynthetic pathway in plants where A, B, C, D and E are the genes involved in phytic acid biosynthesis pathway. A.MIPS(myo-inositol 3-phosphate synthase) B. IMP(inositol monophosphatase) C. IPK2(inositol1,4,5-tris phosphate kinase) D. IPK1(inositol 1,3,4,5,6-pentakis phosphate 2-kinase) E. ITP5/6 K(inositol 1,3,4-trisphophate 5/6-kinase). G6P:glucose 6-phosphate, Ins:myo-inositol, PtdIns:phophatidyl inositol (Suzuki et al. )
Paper: Reduction of phytic acid and enhancement of bioavailable micronutrients in food grains. Raj Kishor Gupta, et al. J Food Sci Technol. 2015 Feb;52(2):676-684. PMC4325021, F1
Pathway figure: The phytic acid biosynthetic pathway in plants where A, B, C, D and E are the genes involved in phytic acid biosynthesis pathway
